A KEGG ortholog group

[Reactions catalysed]
Landomycin D <=> Landomycin E (R09349)
Landomycin B <=> Landomycin A (R09362)

[Pathways]
Biosynthesis of type II polyketide products (map01057)
Biosynthesis of secondary metabolites (map01110)

The ortholog described above: L-rhodinosyltransferase
KEGG ortholog K15935
Symbol: lndGT4, lanGT4

[Cross-references]
COG: COG1819
CAZy: GT1

[References]
Baig I et al. On the acceptor substrate of C-glycosyltransferase UrdGT2: three prejadomycin C-Glycosides from an engineered mutant of Streptomyces globisporus 1912 DeltalndE(urdGT2). Angew Chem Int Ed Engl 45:7842-6 (2006) doi:10.1002/anie.200603176
Ostash B et al. Generation of new landomycins by combinatorial biosynthetic manipulation of the LndGT4 gene of the landomycin E cluster in S. globisporus. Chem Biol 11:547-55 (2004) doi:10.1016/j.chembiol.2004.03.011
Westrich L et al. Cloning and characterization of a gene cluster from Streptomyces cyanogenus S136 probably involved in landomycin biosynthesis. FEMS Microbiol Lett 170:381-7 (1999) PMID:9933932
